Dietary Fats
Gerbillinae, Comparative Toxicogenomics Database, MeSH D004041

Dietary Fats results in increased expression of:
- AR (PMID 29148069)

Dietary Fats results in increased expression of protein:
- PCNA (PMID 29148069)
